Ligand: Dopamine (made or released through DDC+SLC18A2)
Organism: Homo sapiens

Receptors in cell-cell communication lists:
1. DRD1 (Dopamine receptor D1): listed by CellPhoneDB v5; Signaling by Serotonin/Dopamine; ligand-receptor
2. DRD2 (Dopamine receptor D2): listed by CellPhoneDB v5; Signaling by Serotonin/Dopamine; ligand-receptor
3. DRD3 (Dopamine receptor D3): listed by CellPhoneDB v5; Signaling by Serotonin/Dopamine; ligand-receptor
4. DRD4 (Dopamine receptor D4): listed by CellPhoneDB v5; Signaling by Serotonin/Dopamine; ligand-receptor
5. DRD5 (Dopamine receptor D5): listed by CellPhoneDB v5; Signaling by Serotonin/Dopamine; ligand-receptor